Pathway figure: Schematic representation of the effects of TAGLN2 on breast cancer metastasis
Paper: Downregulation of transgelin 2 promotes breast cancer metastasis by activating the reactive oxygen species/nuclear factor-κB signaling pathway. Liu Yang, et al. Mol Med Rep. 2019 Nov;20(5):4045-4058. PMC6797978, F6
Candidate Homo sapiens genes, from OCR of the figure and alias matching: TAGLN2, PRDX1, MMP1, MMP2, CXCR4

Caption: Schematic representation of the effects of TAGLN2 on breast cancer metastasis. CXCR4, including C-X-C chemokine receptor 4; MMP, matrix metalloproteinase; NF-κB, nuclear factor-κB; P, phosphorylated; PRDX1, peroxiredoxin 1; ROS, reactive oxygen species; TAGLN2, transgelin 2.
